Possible Homo sapiens genes, matched automatically to the figure's text: E2F4, RAD21, MIB2, MAL, SKP2, CDC20, PCNA, CDK2, CDH1, F12

Caption: Molecular network of upregulated genes in U373MG cells following exposure to ET-770 derivative, the compound 3. Entrez Gene IDs of 84 upregulated genes in U373MG cells following a 24 hour-exposure to the compound 3 were imported into the Functional Annotation tool of DAVID. The KEGG pathways closely related to the set of imported genes were identified. The cell cycle pathway (hsa04110), identified as the first-rank upregulated pathway (Table ), is shown, where upregulated genes are colored by orange.
Paper: Molecular network profiling of U373MG human glioblastoma cells following induction of apoptosis by novel marine-derived anti-cancer 1,2,3,4-tetrahydroisoquinoline alkaloids. Hiroko Tabunoki, et al. Cancer Cell Int. 2012;12:14-14. PMC3441782, Figure 7
Pathway figure: Molecular network of upregulated genes in U373MG cells following exposure to ET-770 derivative, the compound 3
